# THAP1 (THAP domain containing 1)

Organism: Homo sapiens
Source: CollecTRI2
Regulator class: DNA-binding transcription factor
Content: signed links from curated resources and from text mining of abstracts (ExTRI2); counts in brackets are statements of an increase or a decrease

Activated targets (2):
- RRM1 (ribonucleotide reductase catalytic subunit M1): ExTRI2, NTNU Curated (3 up, 0 down); PMID 17003378, 20144952, 20200153
- TH (tyrosine hydroxylase): ExTRI2 (2 up, 0 down); PMID 11238722, 9038229

Repressed targets (5):
- CCAR1 (cell division cycle and apoptosis regulator 1): ExTRI2, NTNU Curated (2 up, 1 down); PMID 23975424
- NANOG (Nanog homeobox): ExTRI2; PMID 28579396
- PRDM14 (PR/SET domain 14): ExTRI2; PMID 28579396
- TOR1A (torsin family 1 member A): ExTRI2, GOA, GEREDB (0 up, 7 down); PMID 20976771, 21847143, 25088175, 24862462, 21425335, 20865765, 22508326, 21638323
- ZFP42 (ZFP42 zinc finger protein): ExTRI2; PMID 28579396

Targets with no sign in the literature, given a positive sign by the database's default rules (5):
- SOD2 (superoxide dismutase 2): ExTRI2; PMID 32112337
- TLR9 (toll like receptor 9): ExTRI2; PMID 35158151
- SNCA (synuclein alpha): ExTRI2; PMID 36417521
- GUSB (glucuronidase beta): ExTRI2; PMID 34312226
- SP4 (Sp4 transcription factor): ExTRI2; PMID 35015830
